MNXR120050: long-chain-fatty-acid--CoA ligase

Reaction: diphosphate (MNXM11) + 16-hydroxyhexadecanoyl-CoA (MNXM145650) + AMP (MNXM728294) = 16-hydroxyhexadecanoate (MNXM2459) + ATP (MNXM3) + CoA (MNXM727276)
Mass and charge balanced.
EC numbers: 6.2.1.3 (long-chain-fatty-acid--CoA ligase)

The same reaction in each source database:
- MetaCyc RXN-16389: 16-hydroxypalmitate + coenzyme A + ATP => 16-hydroxypalmitoyl-CoA + diphosphate + AMP
- Rhea 44224: 16-hydroxyhexadecanoate + ATP + CoA = 16-hydroxyhexadecanoyl-CoA + AMP + diphosphate
- SABIO-RK 13099: ATP + Coenzyme A + 16-Hydroxyhexadecanoic acid = Diphosphate + AMP + 16-Hydroxypalmitoyl-CoA
- ModelSEED rxn42755: ATP + CoA + 16-Hydroxypalmitate = PPi + AMP + H+ + 16-hydroxy-hexadecanoyl-CoA
